source.raw (SBML model, repository sybila/biodivine-boolean-models)


Species
- ECMicroenv: levels 0-1. ECMicroenv is an input node marked with an auto-regulation.
- DNAdamage: levels 0-1. DNAdamage is an input node marked with an auto-regulation.
- Metastasis: levels 0-1
- Migration: levels 0-1
- Invasion: levels 0-1
- EMT: levels 0-1
- Apoptosis: levels 0-1
- CellCycleArrest: levels 0-1
- GF: levels 0-1
- TGFbeta: levels 0-1
- p21: levels 0-1
- CDH1: levels 0-1
- CDH2: levels 0-1
- VIM: levels 0-1
- TWIST1: levels 0-1
- SNAI1: levels 0-1
- SNAI2: levels 0-1
- ZEB1: levels 0-1
- ZEB2: levels 0-1
- AKT1: levels 0-1
- DKK1: levels 0-1
- CTNNB1: levels 0-1
- NICD: levels 0-1
- p63: levels 0-1
- p53: levels 0-1
- p73: levels 0-1
- miR200: levels 0-1
- miR203: levels 0-1
- miR34: levels 0-1
- AKT2: levels 0-1
- ERK: levels 0-1
- SMAD: levels 0-1

Logical rules
- ECMicroenv: level 1 if ECMicroenv = 1; otherwise 0
   inputs: ECMicroenv (activates)
- DNAdamage: level 1 if DNAdamage = 1; otherwise 0
   inputs: DNAdamage (activates)
- Metastasis: level 1 if Migration = 1; otherwise 0
   inputs: Migration (activates)
- Migration: level 1 if Invasion = 1 and EMT = 1 and VIM = 1 and AKT1 = 0 and p63 = 0 and miR200 = 0 and AKT2 = 1 and ERK = 1; otherwise 0
   inputs: Invasion (activates), EMT (activates), VIM (activates), AKT1 (inhibits), p63 (inhibits), miR200 (inhibits), AKT2 (activates), ERK (activates)
- Invasion: level 1 if CDH2 = 0 and CTNNB1 = 1 or CDH2 = 1 and CTNNB1 = 0 and SMAD = 1 or CDH2 = 1 and CTNNB1 = 1; otherwise 0
   inputs: CDH2 (activates), CTNNB1 (activates), SMAD (activates)
- EMT: level 1 if CDH1 = 0 and CDH2 = 1; otherwise 0
   inputs: CDH1 (inhibits), CDH2 (activates)
- Apoptosis: level 1 if ZEB2 = 0 and AKT1 = 0 and p63 = 0 and p53 = 0 and p73 = 0 and miR200 = 0 and miR34 = 1 and ERK = 0 or ZEB2 = 0 and AKT1 = 0 and p63 = 0 and p53 = 0 and p73 = 0 and miR200 = 1 and ERK = 0 or ZEB2 = 0 and AKT1 = 0 and p63 = 0 and p53 = 0 and p73 = 1 and ERK = 0 or ZEB2 = 0 and AKT1 = 0 and p63 = 0 and p53 = 1 and ERK = 0 or ZEB2 = 0 and AKT1 = 0 and p63 = 1 and ERK = 0; otherwise 0
   inputs: ZEB2 (inhibits), AKT1 (inhibits), p63 (activates), p53 (activates), p73 (activates), miR200 (activates), miR34 (activates), ERK (inhibits)
- CellCycleArrest: level 1 if p21 = 0 and ZEB2 = 0 and AKT1 = 0 and miR200 = 0 and miR203 = 0 and miR34 = 1 or p21 = 0 and ZEB2 = 0 and AKT1 = 0 and miR200 = 0 and miR203 = 1 or p21 = 0 and ZEB2 = 0 and AKT1 = 0 and miR200 = 1 or p21 = 0 and ZEB2 = 1 and AKT1 = 0 or p21 = 1 and AKT1 = 0; otherwise 0
   inputs: p21 (activates), ZEB2 (activates), AKT1 (inhibits), miR200 (activates), miR203 (activates), miR34 (activates)
- GF: level 1 if GF = 0 and CDH1 = 0 and CDH2 = 1 or GF = 1 and CDH1 = 0; otherwise 0
   inputs: GF (activates), CDH1 (inhibits), CDH2 (activates)
- TGFbeta: level 1 if ECMicroenv = 0 and CTNNB1 = 0 and NICD = 1 or ECMicroenv = 1 and CTNNB1 = 0; otherwise 0
   inputs: ECMicroenv (activates), CTNNB1 (inhibits), NICD (activates)
- p21: level 1 if AKT1 = 0 and NICD = 0 and p63 = 0 and p53 = 0 and p73 = 0 and AKT2 = 1 and ERK = 0 or AKT1 = 0 and NICD = 0 and p63 = 0 and p53 = 0 and p73 = 1 and ERK = 0 or AKT1 = 0 and NICD = 0 and p63 = 0 and p53 = 1 and ERK = 0 or AKT1 = 0 and NICD = 0 and p63 = 1 and ERK = 0 or AKT1 = 0 and NICD = 1 and p63 = 0 and p53 = 0 and p73 = 0 and AKT2 = 0 and ERK = 0 and SMAD = 1 or AKT1 = 0 and NICD = 1 and p63 = 0 and p53 = 0 and p73 = 0 and AKT2 = 1 and ERK = 0 or AKT1 = 0 and NICD = 1 and p63 = 0 and p53 = 0 and p73 = 1 and ERK = 0 or AKT1 = 0 and NICD = 1 and p63 = 0 and p53 = 1 and ERK = 0 or AKT1 = 0 and NICD = 1 and p63 = 1 and ERK = 0; otherwise 0
   inputs: AKT1 (inhibits), NICD (activates), p63 (activates), p53 (activates), p73 (activates), AKT2 (activates), ERK (inhibits), SMAD (activates)
- CDH1: level 1 if TWIST1 = 0 and SNAI1 = 0 and SNAI2 = 0 and ZEB1 = 0 and ZEB2 = 0 and AKT2 = 0; otherwise 0
   inputs: TWIST1 (inhibits), SNAI1 (inhibits), SNAI2 (inhibits), ZEB1 (inhibits), ZEB2 (inhibits), AKT2 (inhibits)
- CDH2: level 1 if TWIST1 = 1; otherwise 0
   inputs: TWIST1 (activates)
- VIM: level 1 if ZEB2 = 0 and CTNNB1 = 1 or ZEB2 = 1; otherwise 0
   inputs: ZEB2 (activates), CTNNB1 (activates)
- TWIST1: level 1 if SNAI1 = 0 and CTNNB1 = 0 and NICD = 1 or SNAI1 = 0 and CTNNB1 = 1 or SNAI1 = 1; otherwise 0
   inputs: SNAI1 (activates), CTNNB1 (activates), NICD (activates)
- SNAI1: level 1 if TWIST1 = 0 and CTNNB1 = 0 and NICD = 1 and p53 = 0 and miR203 = 0 and miR34 = 0 or TWIST1 = 1 and CTNNB1 = 0 and p53 = 0 and miR203 = 0 and miR34 = 0; otherwise 0
   inputs: TWIST1 (activates), CTNNB1 (inhibits), NICD (activates), p53 (inhibits), miR203 (inhibits), miR34 (inhibits)
- SNAI2: level 1 if TWIST1 = 0 and CTNNB1 = 0 and NICD = 1 and p53 = 0 and miR200 = 0 and miR203 = 0 or TWIST1 = 0 and CTNNB1 = 1 and p53 = 0 and miR200 = 0 and miR203 = 0 or TWIST1 = 1 and p53 = 0 and miR200 = 0 and miR203 = 0; otherwise 0
   inputs: TWIST1 (activates), CTNNB1 (activates), NICD (activates), p53 (inhibits), miR200 (inhibits), miR203 (inhibits)
- ZEB1: level 1 if TWIST1 = 0 and SNAI2 = 0 and CTNNB1 = 0 and NICD = 1 and miR200 = 0 or TWIST1 = 0 and SNAI2 = 0 and CTNNB1 = 1 and miR200 = 0 or TWIST1 = 0 and SNAI2 = 1 and miR200 = 0 or TWIST1 = 1 and SNAI1 = 0 and SNAI2 = 0 and CTNNB1 = 0 and NICD = 1 and miR200 = 0 or TWIST1 = 1 and SNAI1 = 0 and SNAI2 = 0 and CTNNB1 = 1 and miR200 = 0 or TWIST1 = 1 and SNAI1 = 0 and SNAI2 = 1 and miR200 = 0 or TWIST1 = 1 and SNAI1 = 1 and miR200 = 0; otherwise 0
   inputs: TWIST1 (activates), SNAI1 (activates), SNAI2 (activates), CTNNB1 (activates), NICD (activates), miR200 (inhibits)
- ZEB2: level 1 if TWIST1 = 0 and SNAI1 = 0 and NICD = 1 and miR200 = 0 and miR203 = 0 or TWIST1 = 0 and SNAI1 = 1 and miR200 = 0 and miR203 = 0 or TWIST1 = 1 and SNAI1 = 0 and SNAI2 = 0 and NICD = 1 and miR200 = 0 and miR203 = 0 or TWIST1 = 1 and SNAI1 = 0 and SNAI2 = 1 and miR200 = 0 and miR203 = 0 or TWIST1 = 1 and SNAI1 = 1 and miR200 = 0 and miR203 = 0; otherwise 0
   inputs: TWIST1 (activates), SNAI1 (activates), SNAI2 (activates), NICD (activates), miR200 (inhibits), miR203 (inhibits)
- AKT1: level 1 if GF = 0 and TGFbeta = 0 and CDH1 = 0 and CDH2 = 0 and CTNNB1 = 1 and NICD = 1 and p53 = 0 and miR34 = 0 or GF = 0 and TGFbeta = 0 and CDH1 = 0 and CDH2 = 1 and CTNNB1 = 1 and p53 = 0 and miR34 = 0 or GF = 0 and TGFbeta = 1 and CDH1 = 0 and CTNNB1 = 1 and p53 = 0 and miR34 = 0 or GF = 1 and CDH1 = 0 and CTNNB1 = 1 and p53 = 0 and miR34 = 0; otherwise 0
   inputs: GF (activates), TGFbeta (activates), CDH1 (inhibits), CDH2 (activates), CTNNB1 (activates), NICD (activates), p53 (inhibits), miR34 (inhibits)
- DKK1: level 1 if CTNNB1 = 0 and NICD = 1 or CTNNB1 = 1; otherwise 0
   inputs: CTNNB1 (activates), NICD (activates)
- CTNNB1: level 1 if CDH1 = 0 and CDH2 = 0 and AKT1 = 0 and DKK1 = 0 and p63 = 0 and p53 = 0 and miR200 = 0 and miR34 = 0; otherwise 0
   inputs: CDH1 (inhibits), CDH2 (inhibits), AKT1 (inhibits), DKK1 (inhibits), p63 (inhibits), p53 (inhibits), miR200 (inhibits), miR34 (inhibits)
- NICD: level 1 if ECMicroenv = 1 and p63 = 0 and p53 = 0 and p73 = 0 and miR200 = 0 and miR34 = 0; otherwise 0
   inputs: ECMicroenv (activates), p63 (inhibits), p53 (inhibits), p73 (inhibits), miR200 (inhibits), miR34 (inhibits)
- p63: level 1 if DNAdamage = 1 and AKT1 = 0 and NICD = 0 and p53 = 0 and miR203 = 0 and AKT2 = 0; otherwise 0
   inputs: DNAdamage (activates), AKT1 (inhibits), NICD (inhibits), p53 (inhibits), miR203 (inhibits), AKT2 (inhibits)
- p53: level 1 if DNAdamage = 0 and SNAI2 = 0 and AKT1 = 0 and CTNNB1 = 0 and NICD = 0 and p73 = 0 and miR34 = 1 and AKT2 = 0 or DNAdamage = 0 and SNAI2 = 0 and AKT1 = 0 and CTNNB1 = 0 and NICD = 1 and p73 = 0 and AKT2 = 0 or DNAdamage = 0 and SNAI2 = 0 and AKT1 = 0 and CTNNB1 = 1 and p73 = 0 and AKT2 = 0 or DNAdamage = 1 and SNAI2 = 0 and AKT1 = 0 and p73 = 0 and AKT2 = 0; otherwise 0
   inputs: DNAdamage (activates), SNAI2 (inhibits), AKT1 (inhibits), CTNNB1 (activates), NICD (activates), p73 (inhibits), miR34 (activates), AKT2 (inhibits)
- p73: level 1 if DNAdamage = 1 and ZEB1 = 0 and AKT1 = 0 and p53 = 0 and AKT2 = 0; otherwise 0
   inputs: DNAdamage (activates), ZEB1 (inhibits), AKT1 (inhibits), p53 (inhibits), AKT2 (inhibits)
- miR200: level 1 if SNAI1 = 0 and SNAI2 = 0 and ZEB1 = 0 and ZEB2 = 0 and p63 = 0 and p53 = 0 and p73 = 1 and AKT2 = 0 or SNAI1 = 0 and SNAI2 = 0 and ZEB1 = 0 and ZEB2 = 0 and p63 = 0 and p53 = 1 and AKT2 = 0 or SNAI1 = 0 and SNAI2 = 0 and ZEB1 = 0 and ZEB2 = 0 and p63 = 1 and AKT2 = 0; otherwise 0
   inputs: SNAI1 (inhibits), SNAI2 (inhibits), ZEB1 (inhibits), ZEB2 (inhibits), p63 (activates), p53 (activates), p73 (activates), AKT2 (inhibits)
- miR203: level 1 if SNAI1 = 0 and ZEB1 = 0 and ZEB2 = 0 and p53 = 1; otherwise 0
   inputs: SNAI1 (inhibits), ZEB1 (inhibits), ZEB2 (inhibits), p53 (activates)
- miR34: level 1 if SNAI1 = 0 and ZEB1 = 0 and ZEB2 = 0 and AKT1 = 0 and p63 = 0 and p53 = 0 and p73 = 1 and AKT2 = 1 or SNAI1 = 0 and ZEB1 = 0 and ZEB2 = 0 and AKT1 = 0 and p63 = 0 and p53 = 1 and AKT2 = 1; otherwise 0
   inputs: SNAI1 (inhibits), ZEB1 (inhibits), ZEB2 (inhibits), AKT1 (inhibits), p63 (inhibits), p53 (activates), p73 (activates), AKT2 (activates)
- AKT2: level 1 if GF = 0 and TGFbeta = 0 and CDH2 = 0 and TWIST1 = 1 and NICD = 1 and p53 = 0 and miR203 = 0 and miR34 = 0 or GF = 0 and TGFbeta = 0 and CDH2 = 1 and TWIST1 = 1 and p53 = 0 and miR203 = 0 and miR34 = 0 or GF = 0 and TGFbeta = 1 and TWIST1 = 1 and p53 = 0 and miR203 = 0 and miR34 = 0 or GF = 1 and TWIST1 = 1 and p53 = 0 and miR203 = 0 and miR34 = 0; otherwise 0
   inputs: GF (activates), TGFbeta (activates), CDH2 (activates), TWIST1 (activates), NICD (activates), p53 (inhibits), miR203 (inhibits), miR34 (inhibits)
- ERK: level 1 if GF = 0 and CDH2 = 0 and AKT1 = 0 and NICD = 0 and SMAD = 1 or GF = 0 and CDH2 = 0 and AKT1 = 0 and NICD = 1 or GF = 0 and CDH2 = 1 and AKT1 = 0 or GF = 1 and AKT1 = 0; otherwise 0
   inputs: GF (activates), CDH2 (activates), AKT1 (inhibits), NICD (activates), SMAD (activates)
- SMAD: level 1 if TGFbeta = 1 and miR200 = 0 and miR203 = 0; otherwise 0
   inputs: TGFbeta (activates), miR200 (inhibits), miR203 (inhibits)